Drug group: Tretinoin
KEGG drug group DG00433

[Class]
Vitamin and mineral
DG01604  Retinol derivative

[Members]
D00094  Tretinoin (JAN/USP/INN)  <JP/US>
D01516  Tretinoin tocoferil (JAN)  <JP>

[Comment]
ATC code: D10AD01 L01XF01
